Reaction: (5Z,8Z,11Z,14Z)-eicosatetraenoyl-CoA + CDP-acylglycerol = CoA + CDP-diacylglycerol
Not balanced or not checked.
Compounds:
- (5Z,8Z,11Z,14Z)-eicosatetraenoyl-CoA (MNXM1104493; chebi:57368), C41H62N7O17P3S, charge -4, SMILES CCCCC/C=C\C/C=C\C/C=C\C/C=C\CCCC(=O)SCCNC(=O)CCNC(=O)[C@H](O)C(C)(C)COP(=O)([O-])OP(=O)([O-])OC[C@H]1O[C@@H](N2C=NC3=C2N=CN=C3N)[C@H](O)[C@@H]1OP(=O)([O-])[O-]
- CDP-acylglycerol (MNXM7155; chebi:16371), C13H20N3O14P2*, charge 0, SMILES [*]C(=O)OC[C@@H](O)COP(=O)(O)OP(=O)(O)OC[C@H]1O[C@@H](N2C=CC(N)=NC2=O)[C@H](O)[C@@H]1O
- CoA (MNXM727276; chebi:57287), C21H32N7O16P3S, charge -4, SMILES CC(C)(COP(=O)([O-])OP(=O)([O-])OC[C@H]1O[C@@H](N2C=NC3=C2N=CN=C3N)[C@H](O)[C@@H]1OP(=O)([O-])[O-])[C@@H](O)C(=O)NCCC(=O)NCCS
- CDP-diacylglycerol (MNXM732256; seedM:cpd11427), C14H17N3O15P2*2, charge -2, SMILES [*]C(=O)OC[C@H](COP(=O)([O-])OP(=O)([O-])OC[C@H]1O[C@@H](N2C=CC(N)=NC2=O)[C@H](O)[C@@H]1O)OC([*])=O

The same reaction in each source database:
- ModelSEED: Arachidonyl-CoA + CDP-acylglycerol = CoA + CDP-diacylglycerol

Names: Arachidonyl-CoA:CDPacylglycerol O-arachidonyltransferase; R01798
EC numbers: 2.3.1.70 (Deleted entry)
Source identifiers: ModelSEED rxn06042
MetaNetX MNXR147424
